Possible Homo sapiens genes, matched automatically to the figure's text: BAS, TLR4, MYD88, PYY, FGF19, TG, FASN

Caption: The impact of BPs on metabolic disease treatment via gut microbiota modulation. BPs, upon ingestion, play a pivotal role in regulating gut microbiota. This can shift the microbial imbalance seen in patients with metabolic diseases toward a state of equilibrium. They also promote the production of beneficial metabolic byproducts in the gut, like short-chain fatty acids (SCFAs) and bile acids (BAs). The synergetic action of the gut microbiota and its metabolites strengthens the intestinal barrier in metabolic disease patients. This enhancement leads to a reduction in lipopolysaccharides (LPS) entering the circulatory system and subsequently decreases inflammation in adipose tissue, liver, and cardiovascular system—actions that are vital in mitigating metabolic diseases. Moreover, microbial metabolites such as SCFAs trigger the secretion of glucagon-like peptide-1 (GLP-1) from enteroendocrine L cells in the intestines. This secretion influences pancreatic islets by reducing islet cell apoptosis and boosting insulin production, consequently diminishing insulin resistance (IR), which is instrumental in treating Type 2 diabetes mellitus (T2DM). SCFAs also impact the body’s white adipose tissue, enhancing fatty acid β-oxidation and hindering fat accumulation, which is crucial in obesity treatment. Additionally, in the liver, SCFAs elevate lipid β-oxidation and inhibit lipid synthesis, thereby aiding in non-alcoholic fatty liver disease (NAFLD) management. Specific BAs, like GUDCA and HCA, activate GLP-1 secretion from enteroendocrine L cells by engaging the Takeda G protein-coupled receptor 5 (TGR5). This action can spur insulin release and improve insulin sensitivity through its circulatory effect on pancreatic islets, aiding in the body’s glucose metabolism regulation. In an alternate pathway, BAs interact with the brain via the GLP-1 receptor (GLP-1R), modulating energy and glucose metabolism to enhance satiety and reduce food intake. Furthermore, through the FXR/FGF19 pathway, BAs can regulate glucose and energy metabolism within the brain. These mechanisms support the overall alleviation of metabolic diseases. Additionally, BAs can enhance cardiac function by activating TGR5/FXR receptors, thereby achieving the mitigation or treatment of CVD. The red downward arrow in the figure indicates a decrease or downregulate, while the blue upward arrow signifies an increase or upregulate
Paper: Interactions between Gut Microbiota and Natural Bioactive Polysaccharides in Metabolic Diseases: Review. Yu Pi, et al. Nutrients. 2024 Sep;16(17). PMC11397228, F4
Pathway figure: Impact of BPs on metabolic disease treatment via gut microbiota modulation
